GGCX (Homo sapiens): relations recorded in HumanCyc
The pairs below are inferred automatically from reactions and complexes. Any citations are for those, not for the pair itself.

GGCX catalyses a step that follows the step catalysed by CA1 [PMID 9845520, 12475254]; CA10 [PMID 9845520, 12475254]; CA11 [PMID 9845520, 12475254]; CA13 [PMID 9845520, 12475254]; CA3 [PMID 9845520, 12475254]; CA4 [PMID 9845520, 12475254]; CA5A [PMID 9845520, 12475254]; CA5B [PMID 9845520, 12475254]; CA5BP1 [PMID 9845520, 12475254]; CA6 [PMID 9845520, 12475254]; CA7 [PMID 9845520, 12475254]; CA8 [PMID 9845520, 12475254]; CA9 [PMID 9845520, 12475254].